Possible Homo sapiens genes, matched automatically to the figure's text: PDCD1, CD274, APC, TRD, TRB, TRG, TRA

Caption: PD-L1 can be expressed on both APCs and tumor cells. PD-L1 binds to PD-1 on the T-cell surface, leading to coinhibition of T-cell activity. The PD-1/PD-L1 pathway can be blocked with anti-PD-1/PD-L1 antibodies, leading to immune-mediated tumor destruction. (Color version of the figure available online.)
Paper: The expanding repertoire of targets for immune checkpoint inhibition in bladder cancer: What lies beneath the tip of the iceberg, PD-L1. Alexander Sankin, et al. Urol Oncol. 2018 Oct;36(10):459-468. PMC5920779, F2
Pathway figure: PD-L1 can be expressed on both APCs and tumor cells
